# ACHE, acetylcholinesterase (Yt blood group) (Homo sapiens)

Lipid-related gene in the LIPID MAPS Proteome Database (LMP001073). Gene ID 43. UniProt P22303.

Synonyms: ACEE; ARACHE; N-ACHE; YT
Map Location: 7q22
EC Number: 3.1.1.7
Summary: Acetylcholinesterase hydrolyzes the neurotransmitter, acetylcholine at neuromuscular junctions and brain cholinergic synapses, and thus terminates signal transmission. It is also found on the red blood cell membranes, where it constitutes the Yt blood group antigen. Acetylcholinesterase exists in multiple molecular forms which possess similar catalytic properties, but differ in their oligomeric assembly and mode of cell attachment to the cell surface. It is encoded by the single ACHE gene, and the structural diversity in the gene products arises from alternative mRNA splicing, and post-translational associations of catalytic and structural subunits. The major form of acetylcholinesterase found in brain, muscle and other tissues is the hydrophilic species, which forms disulfide-linked oligomers with collagenous, or lipid-containing structural subunits. The other, alternatively spliced form, expressed primarily in the erythroid tissues, differs at the C-terminal end, and contains a cleavable hydrophobic peptide with a GPI-anchor site. It associates with the membranes through the phosphoinositide (PI) moieties added post-translationally. [provided by RefSeq, Jul 2008]
Catalytic Activity: Acetylcholine + H(2)O = choline + acetate.
Function: Terminates signal transduction at the neuromuscular junction by rapid hydrolysis of the acetylcholine released into the synaptic cleft. Role in neuronal apoptosis. {ECO
Similarity: Belongs to the type-B carboxylesterase/lipase family.
Subcellular Location: Cell junction, synapse . Secreted {ECO
Subcellular Location: Isoform H
Subcellular Location: Isoform T
Subunit: Interacts with PRIMA1. The interaction with PRIMA1 is required to anchor it to the basal lamina of cells and organize into tetramers (By similarity). Isoform H generates GPI-anchored dimers; disulfide linked. Isoform T generates multiple structures, ranging from monomers and dimers to collagen-tailed and hydrophobic-tailed forms, in which catalytic tetramers are associated with anchoring proteins that attach them to the basal lamina or to cell membranes. In the collagen-tailed forms, isoform T subunits are associated with a specific collagen, COLQ, which triggers the formation of isoform T tetramers, from monomers and dimers. Isoform R may be monomeric. {ECO
Tissue Specificity: Isoform H is highly expressed in erythrocytes.
KEGG pathways: Cholinergic synapse
GO function: acetylcholine binding (NAS); acetylcholinesterase activity (IMP); beta-amyloid binding (TAS); cholinesterase activity (IDA); collagen binding (IDA); hydrolase activity (IDA); laminin binding (IDA); protein homodimerization activity (NAS); serine hydrolase activity (IDA)
GO process: DNA replication (TAS); acetylcholine catabolic process (IDA); acetylcholine catabolic process in synaptic cleft (NAS); amyloid precursor protein metabolic process (TAS); cell adhesion (TAS); cell proliferation (TAS); choline metabolic process (IBA); glycerophospholipid biosynthetic process (TAS); muscle organ development (TAS); negative regulation of synaptic transmission, cholinergic (IC); nervous system development (TAS); neurotransmitter biosynthetic process (TAS); neurotransmitter receptor biosynthetic process (IEA); osteoblast development (IEP); phosphatidylcholine biosynthetic process (TAS); phospholipid metabolic process (TAS); positive regulation of protein secretion (TAS); protein tetramerization (IEA); receptor internalization (IEA); regulation of axonogenesis (IBA); regulation of dendrite morphogenesis (IBA); regulation of receptor recycling (IEA); response to wounding (TAS); retina development in camera-type eye (IEA); small molecule metabolic process (TAS); synapse assembly (TAS); synaptic transmission (TAS); synaptic transmission, cholinergic (IBA)
GO component: Golgi apparatus (IDA); anchored component of membrane (IEA); axon (IBA); basal lamina (NAS); cell junction (IEA); cell surface (IBA); dendrite (IBA); endoplasmic reticulum lumen (IBA); extracellular region (TAS); extracellular space (IBA); membrane (IDA); neuromuscular junction (IBA); nucleus (IEA); perinuclear region of cytoplasm (IDA); plasma membrane (TAS); postsynaptic membrane (IBA); presynaptic membrane (IBA); synapse (IDA)
Domains: Acetylcholinesterase, tetramerisation domain; Alpha/Beta hydrolase fold; Carboxylesterase type B, active site; Carboxylesterase type B, conserved site; Carboxylesterase, type B; Cholinesterase